CTP biosynthesis via de novo pathway in Chromobacterium violaceum (strain ATCC 12472 / DSM 30191 / JCM 1249 / CCUG 213 / NBRC 12614 / NCIMB 9131 / NCTC 9757 / MK)

Class: Pyrimidine metabolism

Sub-pathway: UDP from UMP (UMPK route)
Step 1 of 1: Uridylate kinase, gene pyrH (CV_2198), UniProt Q7NVZ2, EC 2.7.4.22
  UMP + ATP = UDP + ADP [RHEA:24400]
  Regulation: Inhibited by UTP.
  Location: Cytoplasm
  Evidence for the pathway: by sequence model

Sub-pathway: CTP from UDP
Step 2 of 2: CTP synthase, gene pyrG (CV_3457), UniProt Q7NSG9, EC 6.3.4.2
  UTP + L-glutamine + ATP + H2O = CTP + L-glutamate + ADP + phosphate + 2 H(+) [RHEA:26426]
  L-glutamine + H2O = L-glutamate + NH4(+) [RHEA:15889]
  UTP + NH4(+) + ATP = CTP + ADP + phosphate + 2 H(+) [RHEA:16597]
  Regulation: Allosterically activated by GTP, when glutamine is the substrate; GTP has no effect on the reaction when ammonia is the substrate. The allosteric effector GTP functions by stabilizing the protein conformation that binds the tetrahedral intermediate(s) formed during glutamine hydrolysis. Inhibited by the product CTP, via allosteric rather than competitive inhibition.
  Function: Catalyzes the ATP-dependent amination of UTP to CTP with either L-glutamine or ammonia as the source of nitrogen. Regulates intracellular CTP levels through interactions with the four ribonucleotide triphosphates.
  Evidence for the pathway: by sequence model
